EC 2.1.1.349: toxoflavin synthase (BRENDA)
Synonyms: toxA
MetaCyc pathways: toxoflavin biosynthesis

Fenwick, M.; Philmus, B.; Begley, T.; Ealick, S. Burkholderia glumae ToxA is a dual-specificity methyltransferase that catalyzes the last two steps of toxoflavin biosynthesis (2016), Biochemistry, 55, 2748-2759 .
Organisms: Burkholderia glumae
Protein: toxA (Q9LBJ0)
Natural substrates and products: S-adenosyl-L-methionine + 1,6-didemethyltoxoflavin -> S-adenosyl-L-homocysteine + reumycin (the enzyme is a dual-specificity methyltransferase that catalyses the last two steps of toxoflavin biosynthesis. Toxoflavin is a major virulence factor of several bacterial crop pathogens); S-adenosyl-L-methionine + reumycin -> S-adenosyl-L-homocysteine + toxoflavin (the enzyme is a dual-specificity methyltransferase that catalyses the last two steps of toxoflavin biosynthesis. Toxoflavin is a major virulence factor of several bacterial crop pathogens)
Substrates and products: S-adenosyl-L-methionine + 1,6-didemethyltoxoflavin -> S-adenosyl-L-homocysteine + reumycin; S-adenosyl-L-methionine + reumycin -> S-adenosyl-L-homocysteine + toxoflavin
Function: malfunction (toxA knockouts of Burkholderia glumae are less virulent in plant infection models); metabolism (the enzyme is a dual-specificity methyltransferase that catalyses the last two steps of toxoflavin biosynthesis. Toxoflavin is a major virulence factor of several bacterial crop pathogens)
Variants: Y7A (structures of the mutant enzyme show an open active site, suggesting that the hydroxyl group of Tyr7 plays a role in opening and closing the active site during the multistep reaction); Y7F (crystal structures of mutant enzyme consistently show a closed active site)
Crystal structure: hanging drop vapor diffusion method
Cloning: expression in Escherichia coli BL21(DE3)
Names used: toxA